uns (ZFIN:ZDB-GENE-070117-2450)
Organism: Danio rerio
Type: Gene Ontology causal activity model

Annotated activities:
- ZDB-GENE-070117-2450 acts causally upstream of or within developmental pigmentation [mutant phenotype: PMID 9007256]